# Phosphoribosylformylglycinamidine synthase subunit PurQ (gene PURQ, UniProt Q4L577, HMDBP13449); also called FGAM synthase, Formylglycinamide ribonucleotide amidotransferase subunit I, Glutaminase PurQ, Phosphoribosylformylglycinamidine synthase subunit I, FGAR amidotransferase I, FGAR-AT I

Organism: Staphylococcus haemolyticus JCSC1435
EC: 6.3.5.3, 3.5.1.2
Specific function: Part of the phosphoribosylformylglycinamidine synthase complex involved in the purines biosynthetic pathway. Catalyzes the ATP-dependent conversion of formylglycinamide ribonucleotide (FGAR) and glutamine to yield formylglycinamidine ribonucleotide (FGAM) and glutamate. The FGAM synthase complex is composed of three subunits. PurQ produces an ammonia molecule by converting glutamine to glutamate. PurL transfers the ammonia molecule to FGAR to form FGAM in an ATP-dependent manner. PurS interacts with PurQ and PurL and is thought to assist in the transfer of the ammonia molecule from PurQ to PurL.

## Associated metabolites
Acetamidine

## Pathways
Alanine, aspartate and glutamate metabolism (map00250); Arginine biosynthesis (map00220); Biosynthesis of secondary metabolites (map01110); D-Amino acid metabolism (map00470); IMP biosynthesis via de novo pathway; Purine metabolism (map00230)

## Gene Ontology
Biological process: glutamine metabolic process; 'de novo' IMP biosynthetic process
Cellular component: cytoplasm
Molecular function: ATP binding; glutaminase activity; phosphoribosylformylglycinamidine synthase activity

## References
PMID 16237012